Enzyme: cis-zeatin O-beta-D-glucosyltransferase
EC 2.4.1.215
Class: Transferases > Glycosyltransferases > Hexosyltransferases
Systematic name: UDP-glucose:cis-zeatin O-beta-D-glucosyltransferase

[Reaction]
UDP-glucose + cis-zeatin = UDP + O-beta-D-glucosyl-cis-zeatin

[Reactions in KEGG]
UDP-glucose + cis-Zeatin <=> UDP + O-beta-D-Glucopyranosyl-cis-zeatin (R07260)

[Substrates]
UDP-glucose; cis-zeatin

[Products]
UDP; O-beta-D-glucosyl-cis-zeatin

[Pathways]
Zeatin biosynthesis (map00908)
Biosynthesis of secondary metabolites (map01110)

[Comment]
The enzyme from maize can use cis-zeatin and UDP-glucose as substrates, but not cis-ribosylzeatin, trans-zeatin or trans-ribosylzeatin. Unlike EC 2.4.1.203, trans-zeatin O-beta-D-glucosyltransferase, UDP-D-xylose cannot act as a donor.

[Orthologs]
cis-zeatin O-glucosyltransferase (CISZOG, K13495)

[History]
EC 2.4.1.215 created 2001

[References]
Martin RC et al. A maize cytokinin gene encoding an O-glucosyltransferase specific to cis-zeatin. Proc Natl Acad Sci U S A 98:5922-6 (2001) PMID:11331778
